alpha-N-glycoloylneuraminosyl-(2->3)-beta-D-galactosyl-(1->3)-N-acetyl-beta-D-galactosaminyl-(1->4)-[N-acetyl-alpha-neuraminosyl-(2->3)]-beta-D-galactosyl-(1->4)-beta-D-glucosyl-(11')-ceramide(2-)

SwissLipids class SLM:000782042.
Parent class: Ganglioside
Formula: C52H82N4O40R2
SMILES: [C@@]1(O[C@H]2[C@H]([C@H](O[C@H]([C@@H]2O)O[C@@H]3[C@H](O[C@@H](OC[C@@H]([C@@H](*)O)NC(=O)*)[C@@H]([C@H]3O)O)CO)CO)O[C@H]4[C@@H]([C@H]([C@@H](O)[C@H](O4)CO)O[C@@H]5O[C@@H]([C@@H]([C@@H]([C@H]5O)O[C@]6(O[C@]([C@@H]([C@H](C6)O)NC(CO)=O)([C@@H]([C@@H](CO)O)O)[H])C([O-])=O)O)CO)NC(C)=O)(O[C@]([C@H](NC(=O)C)[C@H](C1)O)([C@@H]([C@H](O)CO)O)[H])C([O-])=O
ChEBI: CHEBI:142327
Subclasses: Ganglioside GD1a(NeuGc/NeuAc)(d18:1(4E)); Ganglioside GD1a(NeuGc/NeuAc)(d18:0); Ganglioside GD1a(NeuGc/NeuAc)(t18:0); Ganglioside GD1a(NeuGc/NeuAc)(d20:0); Ganglioside GD1a(NeuGc/NeuAc)(d20:1(4E))